DExD/H-box helicases: multifunctional regulators in antiviral innate immunity
DExD/H-box helicases: multifunctional regulators in antiviral innate immunity. Chenhe Su, et al. Cell Mol Life Sci. 2022;79(1):2. PMC8671602, F4

DExD/H-box helicases regulate the NLR signaling pathway. Activated inflammasomes could cleave Pro IL-1β and Pro IL-18 into mature IL-1β and IL-18. DExD/H-box helicases could also regulate NLRP3, NLRP9b, and NLRP6 inflammasomes and the NLRP6/MAVS signaling. The green arrow indicates the interaction between DExD/H-box helicases and adaptors and promotes signaling. P, phosphate; ISRE, IFN-stimulated response element; ASC, the apoptosis-associated speck-like protein containing CARD

Text mining of the figure suggests these Homo sapiens genes: DDX19A, DHX33, NLRP3, DDX3X, DHX9, NLRP6, IL1B, DHX15, IRF3, MAVS
